Automatic matches of the figure's words to Mus musculus gene names (unchecked): Ifng, Eo, Il31

Caption: The point of action of the inhibitory activity of the mentioned biologic drugs. Dupilumab acts against the alpha subunit of the IL-4 receptor (IL4Rα), blocking IL-4 and IL-13 receptors and, therefore, the type-2 inflammation pathway. Mepolizumab is an anti-IL-5 antibody and acts by blocking Th2 cytokine expression mediated by IL-5 and eosinophils. Tezepelumab binds TSLP, preventing its interaction with the receptor complex, and etokimab binds IL-33; therefore, tezepelumab and etokimab act upstream of effector Th2 cytokines such as IL-4, IL-13, and IL-31. Nemolizumab is a humanized monoclonal antibody that acts against the IL-31 receptor, and it is essential in mediating itching. Lebrikizumab and tralokinumab are monoclonal antibodies that bind soluble IL-13, preventing heterodimerization of IL-13Ra1/IL-4Ra and the following signaling, are they are implicated in the Th2 immune response. Ligelizumab and omalizumab are monoclonal antibodies that act against IgE. Benralizumab is a monoclonal antibody that acts against the IL-5-receptor alpha.
Paper: Immunological Targets of Biologic Drugs in Allergic Skin Diseases in Children. Paola Di Filippo, et al. Biomedicines. 2021 Nov;9(11):1615. PMC8616006, F1
Pathway figure: Immunological Targets of Biologic Drugs in Allergic Skin Diseases in Children
